Aromatic Acid Breakdown in Escherichia coli ETEC H10407
Subsystem of iETEC_1333, a genome-scale metabolic model of Escherichia coli ETEC H10407. It holds 12 reactions and 12 genes.

1. Phenylacetyl CoA thioesterase (3PHACTE), EC 3.1.2.23, 3.1.2.20
   3 Hydroxyphenylacetyl CoA + H2O → 3 Hydroxyphenylacetic acid + Coenzyme A  (cytosol)
   Genes: ETEC_1471

2. 3 Nitrotyramine oxygen oxidoreductase deaminating  flavin containing   periplasm (3NTYROXDApp)
   3 Nitrotyramine + H2O + O2 → 4 Hydroxy 3 Nitro Phenylacetaldehyde + Hydrogen peroxide + Ammonium  (periplasm)
   Genes: ETEC_1461

3. Phenylacetyl CoA thioesterase (34PHACTE)
   3 4 Dihydroxyphenylacetyl CoA + H2O → 3,4-Dihydroxyphenylacetaldehyde + Coenzyme A  (cytosol)
   Genes: ETEC_1471

4. Aldehyde dehydrogenase  3 4 dihydroxyphenylacetaldehyde  NAD (34DHALDD), EC 1.2.1.5, 1.2.1.29, 1.2.1.3
   3,4-Dihydroxyphenylacetaldehyde + H2O + Nicotinamide adenine dinucleotide → 3-4-Dihydroxyphenylacetate + 2 H+ + Nicotinamide adenine dinucleotide - reduced  (cytosol)
   Genes: ETEC_1460

5. Aldehyde dehydrogenase  4 hydroxyphenylacetaldehyde  NAD (4HALDD), EC 1.2.1.53
   4-Hydroxyphenylacetaldehyde + H2O + Nicotinamide adenine dinucleotide → 4-Hydroxyphenylacetate + 2 H+ + Nicotinamide adenine dinucleotide - reduced  (cytosol)
   Genes: ETEC_1460

6. Phenylacetyl CoA thioesterase (35PHACTE)
   3 5 Dihydroxyphenylacetyl CoA + H2O → 3 5 Dihydroxyphenylacetic acid + Coenzyme A  (cytosol)
   Genes: ETEC_1471

7. Phenylacetyl CoA thioesterase (PHACTE), EC 3.1.2.23, 3.1.2.-, 3.1.2.20
   H2O + Phenylacetyl-CoA → Coenzyme A + Phenylacetic acid  (cytosol)
   Genes: ETEC_1471

8. Aldehyde dehydrogenase  4 hydroxy 3 nitrophenylacetaldehyde  NAD (4H3NALDD)
   4 Hydroxy 3 Nitro Phenylacetaldehyde + H2O + Nicotinamide adenine dinucleotide → 4 Hydroxy 3 Nitro Phenylacetic acid + 2 H+ + Nicotinamide adenine dinucleotide - reduced  (cytosol)
   Genes: ETEC_1460

9. Phenylacetyl CoA thioesterase (4PHACTE), EC 3.1.2.20
   H2O + 4 Hydroxyphenylacetyl CoA → 4-Hydroxyphenylacetate + Coenzyme A  (cytosol)
   Genes: ETEC_1471

10. Phenylacetyl CoA thioesterase (2PHACTE)
   2 Hydroxyphenylacetyl CoA + H2O → 2-Hydroxyphenylacetate + Coenzyme A  (cytosol)
   Genes: ETEC_1471

11. Phenylacetyl CoA oxygenase/reductase (3PHACOAOR)
   Hydrogen + O2 + Phenylacetyl-CoA → 2 3 Dihydroxy 2 3 dihydrophenylacetyl CoA  (cytosol)
   Genes: (ETEC_1463 and ETEC_1464 and ETEC_1465 and ETEC_1466 and ETEC_1467) or (ETEC_1463 and ETEC_1464 and ETEC_1465 and ETEC_1466)

12. Phenylacetic acid transport via outer membrane porin (PACt1)
   Phenylacetic acid [extracellular space] ⇌ Phenylacetic acid [periplasm]
   Genes: ETEC_0264 or ETEC_0997 or ETEC_1451 or ETEC_2349